Pathway: lactose degradation
Organism: Streptococcus pyogenes serotype M18 (strain MGAS8232)

Class: Carbohydrate metabolism

Sub-pathway: D-galactose 6-phosphate and beta-D-glucose from lactose 6-phosphate
Step 1 of 1: 6-phospho-beta-galactosidase, gene lacG (spyM18_1984), UniProt Q8NZE1, EC 3.2.1.85
  a 6-phospho-beta-D-galactoside + H2O = D-galactose 6-phosphate + an alcohol [RHEA:24568]
  Evidence for the pathway: by sequence model
